USP9X: pathway-derived functional interactions
Reactome functional interaction network. Organism: Homo sapiens.

- USP9X acts on [catalysis, same complex, shared input] RPS27A, UBA52.
- USP9X is acted on by [expression control] CTCF, EP300, HNF4A, RAD21.
- USP9X is functionally linked, without direction, to [same complex, shared input] PEX5, SMAD4, SNCA, UBB, UBC.